Platelet aggregation enabled by fga Drer
Organism: Danio rerio
Type: Gene Ontology causal activity model
Gene products: fga

Activities:
1. activity of fga [PMID 33440782]
   is causally upstream of or within platelet aggregation [PMID 33440782]
2. activity of fga [PMID 33440782]
   is causally upstream of or within blood coagulation, fibrin clot formation [PMID 33440782]
Other statements:
- blood coagulation, fibrin clot formation
- fga
- molecular_function
- platelet aggregation